MNXR169870: reaction in the MetaNetX namespace

Reaction: UDP (MNXM1102128) + 17beta-estradiol 17-O-(beta-D-glucuronate) (MNXM1107146) + H(+) (MNXM1) = UDP-alpha-D-glucuronate (MNXM1104890) + 17beta-estradiol (MNXM733896)
Mass and charge balanced.
Compounds:
- UDP (MNXM1102128; chebi:58223), C9H11N2O12P2, charge -3, SMILES O=C1C=CN([C@@H]2O[C@H](COP(=O)([O-])OP(=O)([O-])[O-])[C@@H](O)[C@H]2O)C(=O)N1
- 17beta-estradiol 17-O-(beta-D-glucuronate) (MNXM1107146; chebi:82961), C24H31O8, charge -1, SMILES C[C@]12CC[C@@H]3C4=C(C=C(O)C=C4)CC[C@H]3[C@@H]1CC[C@@H]2O[C@@H]1O[C@H](C(=O)[O-])[C@@H](O)[C@H](O)[C@H]1O
- H(+) (MNXM1; mnx:PROTON), H, charge 1, SMILES [H+]
- UDP-alpha-D-glucuronate (MNXM1104890; chebi:58052), C15H19N2O18P2, charge -3, SMILES O=C1C=CN([C@@H]2O[C@H](COP(=O)([O-])OP(=O)([O-])O[C@H]3O[C@H](C(=O)[O-])[C@@H](O)[C@H](O)[C@H]3O)[C@@H](O)[C@H]2O)C(=O)N1
- 17beta-estradiol (MNXM733896; chebi:16469), C18H24O2, charge 0, SMILES C[C@]12CC[C@@H]3C4=CC=C(O)C=C4CC[C@H]3[C@@H]1CC[C@@H]2O
EC numbers: 2.4.1

The same reaction in each source database:
- MetaCyc RXN-19623: UDP-alpha-D-glucuronate + 17beta-estradiol => 17beta-estradiol 17-glucosiduronate + UDP + H+
- Rhea 52464: 17beta-estradiol + UDP-alpha-D-glucuronate = 17beta-estradiol 17-O-(beta-D-glucuronate) + UDP + H(+)
- ModelSEED rxn44223: UDPglucuronate + Estradiol = UDP + Glucuronosylestradiol
